Reaction: trimethylamine [side 1] + menaquinone-8 [side 2] + H2O [side 1] = menaquinol-8 [side 2] + H(+) [side 1] + trimethylamine N-oxide [side 1]
Mass and charge balanced. Transport between compartments.

The same reaction in each source database:
- ModelSEED: H+ [inside] + (CH3)3NO [inside] + Menaquinol 8 [outside] = H2O [inside] + (CH3)3N [inside] + Menaquinone 8 [outside]
- VMH: h [extracellular] + Menaquinol 8 [cytosol] + Trimethylamine N-oxide [extracellular] => Water [extracellular] + Menaquinone 8 [cytosol] + trimethylamine [extracellular]
- VMH: h [periplasm] + Menaquinol 8 [cytosol] + Trimethylamine N-oxide [periplasm] => Water [periplasm] + Menaquinone 8 [cytosol] + trimethylamine [periplasm]

Names: Trimethylamine N-oxide reductase (menaquinol 8) (periplasm); TMAOR1pp; Trimethylamine N-oxide reductase (menaquinol 8); TMAOR1e

Source identifiers: ModelSEED rxn09314, ModelSEED rxn10127, VMH TMAOR1e, VMH TMAOR1epp, VMH TMAORmqpp
MetaNetX MNXR197781
